SP1
Organism: Homo sapiens

Complexes listed under this subunit:
- SP1, ZBTB17 [KEGG-MEDICUS]
- HINT1-SP1 complex: SP1, HINT1 [CORUM; PMID 19112177]
- SP1-E2F3 complex: E2F3, SP1 [Compleat; PMID 8657141]
- SP1-E2F2 complex: SP1, E2F2 [Compleat; PMID 8657141]
- SP1-E2F1 complex: SP1, E2F1 [Compleat; PMID 8657141]
- SP1-MCAF2 complex: SP1, ATF7IP2 [CORUM, Compleat; PMID 15691849]